Complex: SNARE complex (Vti1b, Stx7, Stx8, Vamp8)
Species: Rattus norvegicus
Database: CORUM
Description: SNARE (N-ethylmaleimide-sensitive factor attachment protein receptor) complexes are responsible for membrane fusion in the secretory pathway.This SNARE complex functions in the homotypic fusion of late endosomes, which is one step in the delivery of endocytosed material to lysosomes.
Functions: protein binding; protein transport; vesicle fusion; synaptic vesicle transport; synaptic vesicle exocytosis; plasma membrane; endosome
Purification: coimmunoprecipitation
Reference: PMID 11101518

Subunits (4):
- Stx7 (syntaxin 7): Syntaxin-7
- Stx8 (syntaxin 8): Syntaxin-8
- Vamp8 (vesicle-associated membrane protein 8): Vesicle-associated membrane protein 8
- Vti1b (vesicle transport through interaction with t-SNAREs 1B): Vesicle transport through interaction with t-SNAREs homolog 1B
